Alanine, aspartate and glutamate metabolism
Source: KEGG, through Pathway Commons. Organism: Homo sapiens.
Linked maps: Aminoacyl-tRNA biosynthesis; Aminosugars metabolism; Arginine and proline metabolism; Butanoate metabolism; C5-Branched dibasic acid metabolism; Citrate cycle (TCA cycle); Cyanoamino acid metabolism; D-Alanine metabolism; D-Glutamine and D-glutamate metabolism; Glutathione metabolism; Glycine, serine and threonine metabolism; Histidine metabolism; Lysine biosynthesis; Nitrogen metabolism; Porphyrin and chlorophyll metabolism; Purine metabolism; Pyrimidine metabolism; Tetracycline biosynthesis; beta-Alanine metabolism
The pairs below are inferred automatically from reactions and complexes. Any citations are for those, not for the pair itself.

Relations between its molecules:
- AGXT catalyses a step that precedes the step catalysed by ALDH4A1, ASNS, ASS1, CPS1, GAD1, GAD2, GFPT1, GLS, GLUD2, GLUL, GNPDA2.
- ALDH4A1 catalyses a step that precedes the step catalysed by AGXT, GFPT1, GLS, GNPDA2; GAD1, GAD2 [PMID 3944130, 8621661, 10673368, 22516612]; GLUD2 [PMID 454616, 2088925, 3368458, 8621661, 9700195, 12324473 and 1 more]; GLUL [PMID 3944130, 8551033, 8621661, 9359847, 19895308, 22516612].
- ASL catalyses a step that precedes the step catalysed by ASS1.
- ASNS catalyses a step that precedes the step catalysed by AGXT, ALDH4A1, ASS1, CPS1, GFPT1, GLS, GLUD2, GNPDA2; GAD1, GAD2 [PMID 1924293, 2564390, 2886907, 8088791, 10673368, 14691540 and 2 more]; GLUL [PMID 2564390, 2886907, 8551033, 9359847, 16267323, 18005987 and 1 more].
- ASPA catalyses a step that precedes the step catalysed by AGXT, GAD1, GAD2; ASNS [PMID 2564390, 16669630, 17027983, 17194761, 18280251]; ASS1 [PMID 518841, 6766737, 16669630, 17027983, 17194761, 17496144 and 4 more].
- ASS1 catalyses a step that precedes the step catalysed by AGXT, ASNS, GAD1, GAD2; ASL [PMID 518841, 2263616, 6766737, 6784763, 9256435, 17496144 and 3 more].
- CAD catalyses a step that precedes the step catalysed by AGXT, ALDH4A1, GFPT1, GLS, GLUD2, GNPDA2; GAD1 [PMID 19472, 1924293, 2565865, 4684686, 8088791, 8619816 and 4 more]; GAD2 [PMID 19472, 1924293, 4684686, 8088791, 8619816, 10673368 and 3 more]; GLUL [PMID 19472, 4684686, 8551033, 8619816, 9359847, 16267323 and 2 more].
- DDO catalyses a step that precedes the step catalysed by AGXT, ASNS, CPS1, GLS, GLUD2, GLUL, GNPDA2.
- Each of GAD1, GAD2 catalyses a step that precedes the step catalysed by AGXT, ALDH4A1, GFPT1, GLS, GLUD2, GLUL, GNPDA2.
- GFPT1 catalyses a step that precedes the step catalysed by AGXT, ALDH4A1, ASNS, CAD, GLS, GLUD2; GAD1, GAD2 [PMID 1460020, 1924293, 8088791, 10198162, 10673368, 11842094 and 4 more]; GLUL [PMID 1460020, 8551033, 9359847, 10198162, 11842094, 16267323 and 3 more]; GNPDA2 [PMID 1460020, 9438414, 9714720, 10198162, 11842094, 12616532 and 2 more].
- GLS catalyses a step that precedes the step catalysed by AGXT, ALDH4A1, ASNS, CAD, GFPT1, GNPDA2; CPS1 [PMID 3214421, 6249820, 10620514, 11015561]; GAD1, GAD2 [PMID 10673368, 10719215]; GLUD2 [PMID 429360, 3214421, 10620514, 11015561, 11903050, 12054821].
- GLUD2 catalyses a step that precedes the step catalysed by AGXT, ASNS, CAD, GAD1, GAD2, GFPT1, GLS, GLUL, GNPDA2; ALDH4A1 [PMID 454616, 2088925, 3368458, 12324473, 15663181]; CPS1 [PMID 3368458, 10347186, 12324473, 12853138].
- GLUL catalyses a step that precedes the step catalysed by ASNS [PMID 2564390, 2886907, 8551033, 9359847, 16267323, 18005987]; CAD [PMID 19472, 4684686, 8551033, 8619816, 9359847, 16267323 and 1 more]; GFPT1 [PMID 1460020, 8551033, 9359847, 10198162, 11842094, 16267323 and 2 more]; GLUD2, GNPDA2.
- GNPDA2 catalyses a step that precedes the step catalysed by AGXT, ALDH4A1, ASNS, CAD, GAD1, GAD2, GLS, GLUD2; CPS1 [PMID 6249820, 7248316]; GFPT1 [PMID 1460020, 9438414, 9714720, 10198162, 11842094, 12616532 and 2 more]; GLUL [PMID 8551033, 9359847, 9438414, 9714720, 12616532, 12965206 and 2 more].
- NIT2 catalyses a step that precedes the step catalysed by AGXT, ASNS, GLS, GLUD2, GNPDA2; CPS1 [PMID 6249820, 7248316]; GLUL [PMID 8551033, 9359847].
- Each of D-Glucosamine 6-phosphate, D-Fructose 6-phosphate is consumed under control of GFPT1, GNPDA2.
- Each of 2-Oxoglutaramate, 2-oxosuccinamic acid is consumed under control of NIT2.
- (S)-1-Pyrroline-5-carboxylic acid is consumed under control of ALDH4A1.
- Each of glycine, pyruvic acid is consumed under control of AGXT.
- (N(omega)-L-arginino)succinic acid is consumed under control of ASL, ASS1.
- Each of succinic acid, succinic semialdehyde is consumed under control of ALDH5A1.
- L-glutamic acid is consumed under control of ALDH4A1, GAD1, GAD2, GFPT1, GLS, GLUD2, GLUL, GNPDA2.
- Each of adenosine 5'-monophosphate, L-citrulline is consumed under control of ASS1.
- ammonia is consumed under control of CPS1, GLS, GLUD2; GLUL [PMID 19073408, 19088795, 20064933].
- Each of L-arginine, fumaric acid is consumed under control of ASL.
- carbon dioxide is consumed under control of CPS1.
- gamma-aminobutyric acid is consumed under control of GAD1, GAD2.
- glyoxylic acid is consumed under control of AGXT [PMID 1703535, 2363689, 3416563, 12899834, 15802217].
- L-alanine is consumed under control of AGXT [PMID 1703535, 9038835, 9783918].
- L-aspartic acid is consumed under control of ASNS, ASS1.
- D-aspartic acid is consumed under control of DDO [PMID 1601857, 9163533, 9820813, 20603179, 25747990].
- hydrogencarbonate is consumed under control of CAD [PMID 19472, 4684686, 8619816].
- L-glutamine is consumed under control of ASNS [PMID 2564390, 2886907]; CAD, GLS, GNPDA2; GFPT1 [PMID 1460020, 10198162, 11842094].
- N-acetyl-L-aspartic acid is consumed under control of ASPA [PMID 16669630, 17027983, 17194761].
- 2-oxoglutaric acid is consumed under control of GLUD2.
- D-Glucosamine 6-phosphate is used to produce D-Fructose 6-phosphate, L-glutamine.
- D-Fructose 6-phosphate is used to produce D-Glucosamine 6-phosphate, L-glutamic acid.
- 2-Oxoglutaramate is used to produce 2-oxoglutaric acid, ammonia.
- Each of (S)-1-Pyrroline-5-carboxylic acid, gamma-aminobutyric acid, 2-oxoglutaric acid is used to produce L-glutamic acid.
- Each of glycine, pyruvic acid is used to produce L-alanine, glyoxylic acid.
- (N(omega)-L-arginino)succinic acid is used to produce ATP, L-arginine, L-aspartic acid, L-citrulline, fumaric acid.
- succinic acid is used to produce succinic semialdehyde.
- L-glutamic acid is used to produce (S)-1-Pyrroline-5-carboxylic acid, 2-oxoglutaric acid, D-Fructose 6-phosphate, L-glutamine, ammonia, gamma-aminobutyric acid.
- adenosine 5'-monophosphate is used to produce ATP, L-aspartic acid, L-citrulline.
- ammonia is used to produce L-glutamic acid, L-glutamine, carbamoyl phosphate.
- succinic semialdehyde is used to produce succinic acid.
- 2-oxosuccinamic acid is used to produce ammonia, oxaloacetic acid.
- L-citrulline is used to produce (N(omega)-L-arginino)succinic acid, adenosine 5'-monophosphate.
- Each of L-arginine, fumaric acid is used to produce (N(omega)-L-arginino)succinic acid.
- carbon dioxide is used to produce carbamoyl phosphate.
- glyoxylic acid is used to produce glycine, pyruvic acid.
- L-alanine is used to produce glycine [PMID 1703535, 9038835, 9783918, 15240345]; pyruvic acid.
- L-aspartic acid is used to produce (N(omega)-L-arginino)succinic acid, L-asparagine, L-glutamic acid, adenosine 5'-monophosphate.
- D-aspartic acid is used to produce ammonia, oxaloacetic acid; hydrogen peroxide [PMID 1601857, 9163533, 9820813, 20603179, 25747990].
- hydrogencarbonate is used to produce L-glutamic acid, carbamoyl phosphate.
- L-glutamine is used to produce D-Glucosamine 6-phosphate, L-glutamic acid, ammonia, carbamoyl phosphate; adenosine 5'-monophosphate [PMID 911815, 1874447, 1998498, 2176490, 2564390, 2785919 and 25 more]; L-asparagine [PMID 2564390, 2886907].
- N-acetyl-L-aspartic acid is used to produce acetic acid [PMID 16669630, 17027983, 17194761]; L-aspartic acid.
- AGXT controls production of glycine [PMID 1703535, 9038835, 9783918]; glyoxylic acid, pyruvic acid; L-alanine [PMID 9783918, 10960483].
- ALDH4A1 controls production of (S)-1-Pyrroline-5-carboxylic acid, L-glutamic acid.
- ALDH5A1 controls production of succinic acid, succinic semialdehyde.
- ASL controls production of (N(omega)-L-arginino)succinic acid, L-arginine, fumaric acid.
- ASNS controls production of L-glutamic acid; L-asparagine, adenosine 5'-monophosphate [PMID 2564390, 2886907].
- ASPA controls production of acetic acid [PMID 16669630, 17027983, 17194761]; L-aspartic acid.
- ASS1 controls production of (N(omega)-L-arginino)succinic acid, L-aspartic acid, L-citrulline, adenosine 5'-monophosphate.
- CAD controls production of L-glutamic acid, carbamoyl phosphate.
- CPS1 controls production of carbamoyl phosphate.
- DDO controls production of ammonia, oxaloacetic acid; hydrogen peroxide [PMID 1601857, 9163533, 9820813, 20603179, 25747990].
- GAD1 controls production of L-glutamic acid; gamma-aminobutyric acid [PMID 9634146, 11875278, 12376704, 15368530, 15571623].
- GAD2 controls production of L-glutamic acid, gamma-aminobutyric acid.
- Each of GFPT1, GNPDA2 controls production of D-Fructose 6-phosphate, D-Glucosamine 6-phosphate, L-glutamic acid, L-glutamine.
- GLS controls production of L-glutamic acid, L-glutamine; ammonia [PMID 10719215].
- GLUD2 controls production of 2-oxoglutaric acid, L-glutamic acid, ammonia.
- GLUL controls production of L-glutamine.
- NIT2 controls production of 2-oxoglutaric acid, ammonia, oxaloacetic acid.
- D-Glucosamine 6-phosphate reacts with L-glutamic acid.
- Each of D-Fructose 6-phosphate, L-aspartic acid, hydrogencarbonate reacts with L-glutamine.
- glycine reacts with pyruvic acid.
- (N(omega)-L-arginino)succinic acid reacts with adenosine 5'-monophosphate, diphosphoric acid.
- L-glutamic acid reacts with ammonia.
- adenosine 5'-monophosphate reacts with diphosphoric acid.
- ammonia reacts with 2-oxoglutaric acid, carbon dioxide.
- L-citrulline reacts with L-aspartic acid.
- L-arginine reacts with fumaric acid.
- carbon dioxide reacts with gamma-aminobutyric acid.
- glyoxylic acid reacts with L-alanine.

Genes (18): AGXT, ALDH4A1, ALDH5A1, ASL, ASNS, ASPA, ASS1, CAD, CPS1, DDO, GAD1, GAD2, GFPT1, GLS, GLUD2, GLUL, GNPDA2, NIT2
Small molecules (33): (N(omega)-L-arginino)succinic acid; (S)-1-Pyrroline-5-carboxylic acid; 2-Oxoglutaramate; 2-oxoglutaric acid; 2-oxosuccinamic acid; ATP; D-Fructose 6-phosphate; D-Glucosamine 6-phosphate; D-aspartic acid; L-alanine; L-arginine; L-asparagine; L-aspartic acid; L-citrulline; L-glutamic acid; L-glutamine; N-acetyl-L-aspartic acid; acetic acid; adenosine 5'-monophosphate; ammonia; carbamoyl phosphate; carbon dioxide; diphosphoric acid; fumaric acid; gamma-aminobutyric acid; glycine; glyoxylic acid; hydrogen peroxide; hydrogencarbonate; oxaloacetic acid; pyruvic acid; succinic acid; succinic semialdehyde